Lipopolysaccharide biosynthesis in Vibrio cholerae serotype O1 (strain ATCC 39541 / Classical Ogawa 395 / O395)

Class: Bacterial outer membrane biogenesis

Member: 2-dehydro-3-deoxyphosphooctonate aldolase, gene kdsA (VC0395_A1752), UniProt A5F692, EC 2.5.1.55
  D-arabinose 5-phosphate + phosphoenolpyruvate + H2O = 3-deoxy-alpha-D-manno-2-octulosonate-8-phosphate + phosphate [RHEA:14053]
  Location: Cytoplasm
  Evidence for the pathway: by sequence model
Member: 3-deoxy-manno-octulosonate cytidylyltransferase, gene kdsB (VC0395_A1466), UniProt A5F726, EC 2.7.7.38
  3-deoxy-alpha-D-manno-oct-2-ulosonate + CTP = CMP-3-deoxy-beta-D-manno-octulosonate + diphosphate [RHEA:23448]
  Location: Cytoplasm
  Function: Activates KDO (a required 8-carbon sugar) for incorporation into bacterial lipopolysaccharide in Gram-negative bacteria.
  Evidence for the pathway: by sequence model
